Pathway: tetrahydrofolate interconversion
Organism: Gloeobacter violaceus (strain ATCC 29082 / PCC 7421)

Class: One-carbon metabolism

Member: Bifunctional protein FolD, gene folD (gll1884), UniProt Q7NJE8, EC 1.5.1.5, 3.5.4.9
  (6R)-5,10-methylene-5,6,7,8-tetrahydrofolate + NADP(+) = (6R)-5,10-methenyltetrahydrofolate + NADPH [RHEA:22812]
  (6R)-5,10-methenyltetrahydrofolate + H2O = (6R)-10-formyltetrahydrofolate + H(+) [RHEA:23700]
  Evidence for the pathway: by sequence model
Member: Serine hydroxymethyltransferase, gene glyA (glr4369), UniProt Q7ND67, EC 2.1.2.1
  (6R)-5,10-methylene-5,6,7,8-tetrahydrofolate + glycine + H2O = (6S)-5,6,7,8-tetrahydrofolate + L-serine [RHEA:15481]
  Cofactors: pyridoxal 5'-phosphate
  Location: Cytoplasm
  Evidence for the pathway: by sequence model
